MNXR105497: ATP-binding Cassette (ABC)

Reaction: GM4-pool (MNXM164821) [side 1] + H(+) (MNXM1) [side 2] + ADP (MNXM40333) [side 2] + phosphate (MNXM9) [side 2] = GM4-pool (MNXM164821) [side 2] + ATP (MNXM3) [side 2] + H2O (WATER) [side 2]
Mass and charge balanced. Transport between compartments.
Compounds:
- GM4-pool (MNXM164821; biggM:HC02154)
- H(+) (MNXM1; mnx:PROTON), H, charge 1, SMILES [H+]
- ADP (MNXM40333; chebi:456216), C10H12N5O10P2, charge -3, SMILES NC1=NC=NC2=C1N=CN2[C@@H]1O[C@H](COP(=O)([O-])OP(=O)([O-])[O-])[C@@H](O)[C@H]1O
- phosphate (MNXM9; chebi:43474), HO4P, charge -2, SMILES [H]OP(=O)([O-])[O-]
- ATP (MNXM3; chebi:30616), C10H12N5O13P3, charge -4, SMILES NC1=NC=NC2=C1N=CN2[C@@H]1O[C@H](COP(=O)([O-])OP(=O)([O-])OP(=O)([O-])[O-])[C@@H](O)[C@H]1O
- H2O (WATER; mnx:WATER), H2O, charge 0, SMILES [H]O[H]
EC numbers: 3.A.1.211.1

The same reaction in each source database:
- BiGG r1526 (ATP-binding Cassette (ABC)): ADP C10H12N5O10P2 [cytosol] + 2 H+ [cytosol] + Phosphate [cytosol] + GM4-pool [extracellular] = ATP C10H12N5O13P3 [cytosol] + H2O H2O [cytosol] + GM4-pool [cytosol]
